chlorophyll(ide) b reductase
Rhea reaction RHEA:43492

Enzyme classification: EC 1.1.1.294, chlorophyll(ide) b reductase
Equation: 7(1)-hydroxychlorophyll a + NADP(+) = chlorophyll b + NADPH + H(+)
Left side:
- 7(1)-hydroxychlorophyll a [71-hydroxychlorophyll a(1−)]: CHEBI:83377; formula C55H71MgN4O6, charge -1; SMILES C=Cc1c(C)c2n3c1=CC1=[N+]4C(=Cc5c(C)c6c7n5[Mg-2]34[N+]3=C(C=2)[C@@H](C)[C@H](CCC(=O)OC/C=C(\C)CCC[C@H](C)CCC[C@H](C)CCCC(C)C)C3=C7[C-](C(=O)OC)C6=O)C(CC)=C1CO
- NADP(+) [NADP(3−)]: CHEBI:58349; formula C21H25N7O17P3, charge -3; SMILES NC(=O)c1ccc[n+]([C@@H]2O[C@H](COP(=O)([O-])OP(=O)([O-])OC[C@H]3O[C@@H](n4cnc5c(N)ncnc54)[C@H](OP(=O)([O-])[O-])[C@@H]3O)[C@@H](O)[C@H]2O)c1
Right side:
- chlorophyll b [chlorophyll b(1−)]: CHEBI:61721; formula C55H69MgN4O6, charge -1; SMILES C=Cc1c(C)c2n3c1=CC1=[N+]4C(=Cc5c(C)c6c7n5[Mg-2]34[N+]3=C(C=2)[C@@H](C)[C@H](CCC(=O)OC/C=C(\C)CCC[C@H](C)CCC[C@H](C)CCCC(C)C)C3=C7[C-](C(=O)OC)C6=O)C(CC)=C1C=O
- NADPH [NADPH(4−)]: CHEBI:57783; formula C21H26N7O17P3, charge -4; SMILES NC(=O)C1=CN([C@@H]2O[C@H](COP(=O)([O-])OP(=O)([O-])OC[C@H]3O[C@@H](n4cnc5c(N)ncnc54)[C@H](OP(=O)([O-])[O-])[C@@H]3O)[C@@H](O)[C@H]2O)C=CC1
- H(+) [hydron]: CHEBI:15378; formula H, charge 1; SMILES [H+]
Reaction SMILES (left to right): C=CC1=C(C)/C2=C/C3=[N+]4C(=C5C6=C(C(=O)[C-]5C(=O)OC)/C(C)=C5/C=C7/C(CC)=C(CO)C8=[N+]7[Mg-2]4(N65)N2/C1=C\8)[C@@H](CCC(=O)OC/C=C(\C)CCC[C@H](C)CCC[C@H](C)CCCC(C)C)[C@@H]3C.NC(=O)C1=CC=C[N+]([C@@H]2O[C@H](COP(=O)([O-])OP(=O)([O-])OC[C@H]3O[C@@H](N4C=NC5=C4N=CN=C5N)[C@H](OP(=O)([O-])[O-])[C@@H]3O)[C@@H](O)[C@H]2O)=C1>>C=CC1=C(C)/C2=C/C3=[N+]4C(=C5C6=C(C(=O)[C-]5C(=O)OC)/C(C)=C5/C=C7/C(CC)=C(C=O)C8=[N+]7[Mg-2]4(N65)N2/C1=C\8)[C@@H](CCC(=O)OC/C=C(\C)CCC[C@H](C)CCC[C@H](C)CCCC(C)C)[C@@H]3C.NC(=O)C1=CN([C@@H]2O[C@H](COP(=O)([O-])OP(=O)([O-])OC[C@H]3O[C@@H](N4C=NC5=C4N=CN=C5N)[C@H](OP(=O)([O-])[O-])[C@@H]3O)[C@@H](O)[C@H]2O)C=CC1.[H+]
Status: approved, chemically balanced.
Cross-references: MetaCyc RXN-7678; KEGG R09070

Literature: PMID:8954166, PMID:9857045, PMID:8576141
